abcb4 (ZFIN:ZDB-GENE-080204-52)
Organism: Danio rerio
Type: Gene Ontology causal activity model

Annotated activities:
- abcb4 has ABC-type protein transporter activity [direct assay: PMID 25193616]
- abcb4 has efflux transmembrane transporter activity [mutant phenotype: PMID 23773777]
- abcb4 acts causally upstream of or within response to toxic substance [direct assay: PMID 25193616]
- abcb4 has toxin transmembrane transporter activity [direct assay: PMID 25193616]